CAB39L: pathway-derived functional interactions
Reactome functional interaction network. Organism: Homo sapiens.

CAB39L acts on [catalysis] PRKAA1, PRKAA2, PRKAB1, PRKAB2, PRKAG1, PRKAG2, PRKAG3.
CAB39L is functionally linked, without direction, to [same complex, shared input] STK11, STRADA, STRADB.